5,6,7,8-tetrahydromethanopterin biosynthesis in Methanocella arvoryzae (strain DSM 22066 / NBRC 105507 / MRE50)

Class: Cofactor biosynthesis

Member: GTP cyclohydrolase MptA 1, gene mptA1 (UNCMA_21480), UniProt Q0W6F5, EC 3.5.4.39
  GTP + H2O = 7,8-dihydroneopterin 2',3'-cyclic phosphate + formate + diphosphate + H(+) [RHEA:25860]
  Cofactors: Fe(2+)
  Evidence for the pathway: by sequence model
Member: GTP cyclohydrolase MptA 2, gene mptA2 (UNCMA_29770), UniProt Q0W8U7, EC 3.5.4.39
  GTP + H2O = 7,8-dihydroneopterin 2',3'-cyclic phosphate + formate + diphosphate + H(+) [RHEA:25860]
  Cofactors: Fe(2+)
  Function: Converts GTP to 7,8-dihydro-D-neopterin 2',3'-cyclic phosphate, the first intermediate in the biosynthesis of coenzyme methanopterin.
  Evidence for the pathway: by sequence model
